Malondialdehyde (part 8 of 14)
Rattus norvegicus, Comparative Toxicogenomics Database, MeSH D008315

- Acetylcarnitine inhibits the reaction [[sodium arsenite results in increased lipid oxidation] which results in increased abundance of Malondialdehyde], in Lung (PMID 26349760)
- Acetylcarnitine inhibits the reaction [[sodium arsenite results in increased lipid oxidation] which results in increased abundance of Malondialdehyde], in Brain (PMID 26349760)
- Acetylcarnitine inhibits the reaction [[sodium arsenite results in increased lipid oxidation] which results in increased abundance of Malondialdehyde], in Plasma (PMID 26349760)
- Acetylcysteine inhibits the reaction [[Acetaminophen results in increased lipid oxidation] which results in increased abundance of Malondialdehyde], in Liver (PMID 33882750)
- Acetylcysteine inhibits the reaction [[Acrylamide results in increased lipid oxidation] which results in increased abundance of Malondialdehyde], in PC12 Cells (PMID 29426002)
- Acetylcysteine inhibits the reaction [[Cadmium results in increased lipid oxidation] which results in increased abundance of Malondialdehyde], in Liver (PMID 34711021)
- Acetylcysteine inhibits the reaction [[Dichlorvos results in increased lipid oxidation] which results in increased abundance of Malondialdehyde], in Liver, Subcellular Fractions (PMID 29143438)
- Acetylcysteine inhibits the reaction [[[Diethylnitrosamine co-treated with 2-Acetylaminofluorene] results in increased lipid oxidation] which results in increased abundance of Malondialdehyde], in Liver (PMID 18404532)
- Acetylcysteine inhibits the reaction [[Dimethoate results in increased lipid oxidation] which results in increased abundance of Malondialdehyde], in Testis (PMID 26769589)
- Acetylcysteine inhibits the reaction [[Fenitrothion results in increased lipid oxidation] which results in increased abundance of Malondialdehyde], in Serum (PMID 31173782)
- Acetylcysteine inhibits the reaction [[nonylphenol results in increased lipid oxidation] which results in increased abundance of Malondialdehyde], in Serum (PMID 27832966)
- [Acrolein affects lipid oxidation] which results in increased abundance of Malondialdehyde, in Brain, Mitochondria (PMID 34238125)
- [Acrolein results in increased lipid oxidation] which results in increased abundance of Malondialdehyde, in Hippocampus (PMID 29355571)
- [Acrolein results in increased lipid oxidation] which results in increased abundance of Malondialdehyde, in Cerebral Cortex (PMID 29355571)
- [Acrylamide results in increased lipid oxidation] which results in increased abundance of Malondialdehyde, in Erythrocytes (PMID 25934431)
- [Acrylamide results in increased lipid oxidation] which results in increased abundance of Malondialdehyde, in PC12 Cells (PMID 28137608, 29426002)
- [Acrylamide results in increased lipid oxidation] which results in increased abundance of Malondialdehyde, in Blood (PMID 29913234)
- [Acrylamide results in increased lipid oxidation] which results in increased abundance of Malondialdehyde, in Kidney (PMID 29913234)
- [Acrylamide results in increased lipid oxidation] which results in increased abundance of Malondialdehyde, in Liver (PMID 29913234)
- [Acrylamide results in increased lipid oxidation] which results in increased abundance of Malondialdehyde, in Heart (PMID 29913234)
- [Acrylamide results in increased lipid oxidation] which results in increased abundance of Malondialdehyde, in Brain (PMID 29913234)
- [Acrylamide results in increased lipid oxidation] which results in increased abundance of Malondialdehyde, in Lung (PMID 29913234)
- [Acrylamide results in increased lipid oxidation] which results in increased abundance of Malondialdehyde, in Testis (PMID 29913234)
- [Acrylamide results in increased lipid oxidation] which results in increased abundance of Malondialdehyde, in Ganglia, Spinal, Neurons, Cells, Cultured (PMID 36154307)
- [Acrylamide results in increased lipid oxidation] which results in increased abundance of Malondialdehyde, in Cerebral Cortex (PMID 38043637)
- [Acrylamide results in increased lipid oxidation] which results in increased abundance of Malondialdehyde, in Hepatic Stellate Cells, Cell Line, Transformed (PMID 38740238)
- ACSL3 protein inhibits the reaction [[7,8-Dihydro-7,8-dihydroxybenzo(a)pyrene 9,10-oxide results in increased lipid oxidation] which results in increased abundance of Malondialdehyde], in Hippocampus, Neurons, Cells, Cultured (PMID 39826883)
- Adenosine Triphosphate inhibits the reaction [[Sunitinib results in increased lipid oxidation] which results in increased abundance of Malondialdehyde], in Heart (PMID 32131635)
- agomelatine inhibits the reaction [[[Cadmium Chloride results in increased abundance of Cadmium] which affects lipid oxidation] which results in increased abundance of Malondialdehyde], in Heart (PMID 36356678)
- agomelatine inhibits the reaction [[[Cadmium Chloride results in increased abundance of Cadmium] which affects lipid oxidation] which results in increased abundance of Malondialdehyde], in Testis (PMID 36356678)
- agomelatine inhibits the reaction [[Dietary Fats results in increased lipid oxidation] which results in increased abundance of Malondialdehyde], in Kidney (PMID 34081941)
- [AGT protein results in increased lipid oxidation] which results in increased abundance of Malondialdehyde, in Aorta, Myocytes, Smooth Muscle, Cells, Cultured, Intracellular Space (PMID 36289015)
- [[Air Pollutants results in increased abundance of Particulate Matter] which results in increased lipid oxidation] which results in increased abundance of Malondialdehyde, in Lung (PMID 28106813)
- [[Air Pollutants results in increased abundance of Particulate Matter] which results in increased lipid oxidation] which results in increased abundance of Malondialdehyde, in Plasma (PMID 28106813)
- [Alcohols results in increased lipid oxidation] which results in increased abundance of Malondialdehyde, in Retina (PMID 36572547)
- Alendronate inhibits the reaction [[Methylprednisolone results in increased lipid oxidation] which results in increased abundance of Malondialdehyde], in Femur (PMID 30291735)
- Allopurinol inhibits the reaction [[fipronil results in increased lipid oxidation] which results in increased abundance of Malondialdehyde], in Brain (PMID 36916050)
- [Allura Red AC Dye results in increased lipid oxidation] which results in increased abundance of Malondialdehyde, in Serum (PMID 30280050)
- alogliptin inhibits the reaction [[[Diethylnitrosamine co-treated with Carbon Tetrachloride] results in increased lipid oxidation] which results in increased abundance of Malondialdehyde], in Liver (PMID 33840231)
- alogliptin promotes the reaction [taxifolin inhibits the reaction [[[Diethylnitrosamine co-treated with Carbon Tetrachloride] results in increased lipid oxidation] which results in increased abundance of Malondialdehyde]], in Liver (PMID 33840231)
- alpha-Linolenic Acid inhibits the reaction [[Cholesterol results in increased lipid oxidation] which results in increased abundance of Malondialdehyde], in Brain, Microvessels (PMID 30672636)
- alpha-Tocopherol inhibits the reaction [[Camptothecin results in increased lipid oxidation] which results in increased abundance of Malondialdehyde], in Heart (PMID 25304969)
- alpha-Tocopherol inhibits the reaction [[[Flavin Mononucleotide co-treated with Sodium Chloride co-treated with Edetic Acid co-treated with ammonium ferrous sulfate co-treated with NADP metabolite co-treated with Enzymes and Coenzymes] results in increased lipid oxidation] which results in increased abundance of Malondialdehyde] (PMID 106178)
- [alpha-Tocopherol results in decreased lipid oxidation] which results in decreased abundance of Malondialdehyde, in Esophagus (PMID 18547560)
- [[Aluminum Chloride co-treated with Acrylamide] results in increased lipid oxidation] which results in increased abundance of Malondialdehyde, in Erythrocytes (PMID 25934431)
- [Aluminum Chloride results in increased lipid oxidation] which results in increased abundance of Malondialdehyde, in Erythrocytes (PMID 25934431)
- [Aluminum Chloride results in increased lipid oxidation] which results in increased abundance of Malondialdehyde, in Bone and Bones (PMID 27720690)
- [Aluminum Chloride results in increased lipid oxidation] which results in increased abundance of Malondialdehyde, in Femur (PMID 30292833)
- [Aluminum Chloride results in increased lipid oxidation] which results in increased abundance of Malondialdehyde, in Hippocampus (PMID 36447373)
- [aluminum maltolate results in increased lipid oxidation] which results in increased abundance of Malondialdehyde, in PC12 Cells (PMID 30481499)
- [aluminum nitrate results in increased lipid oxidation] which results in increased abundance of Malondialdehyde, in Brain (PMID 29886234)
- [aluminum phosphide results in increased lipid oxidation] which results in increased abundance of Malondialdehyde, in Heart (PMID 34569344)
- Aminopyrine inhibits the reaction [[[Flavin Mononucleotide co-treated with Sodium Chloride co-treated with Edetic Acid co-treated with ammonium ferrous sulfate co-treated with NADP metabolite co-treated with Enzymes and Coenzymes] results in increased lipid oxidation] which results in increased abundance of Malondialdehyde] (PMID 106178)
- [Amlodipine results in decreased lipid oxidation] which results in decreased abundance of Malondialdehyde, in Aorta, Muscle, Smooth, Vascular (PMID 25464244)
- [Ammonium Chloride results in increased lipid oxidation] which results in increased abundance of Malondialdehyde, in Serum (PMID 30508503)
- [amyloid beta-protein (1-42) results in increased lipid oxidation] which results in increased abundance of Malondialdehyde, in Brain, Synaptosomes (PMID 38108610)
- andrographolide inhibits the reaction [[Freund's Adjuvant results in increased lipid oxidation] which results in increased abundance of Malondialdehyde], in Hindlimb, Foot (PMID 32061742)
- aniline inhibits the reaction [[[Flavin Mononucleotide co-treated with Sodium Chloride co-treated with Edetic Acid co-treated with ammonium ferrous sulfate co-treated with NADP metabolite co-treated with Enzymes and Coenzymes] results in increased lipid oxidation] which results in increased abundance of Malondialdehyde] (PMID 106178)
- [Antagomirs results in decreased expression of MIR30C1 mRNA] promotes the reaction [[[[Oxygen deficiency co-treated with Blood Glucose deficiency] co-treated with [Oxygen co-treated with Blood Glucose]] results in increased lipid oxidation] which results in increased abundance of Malondialdehyde], in Myocardium (PMID 34217758)
- [Antagomirs results in decreased expression of MIR30C1 mRNA] promotes the reaction [[[Oxygen deficiency co-treated with Oxygen] results in increased lipid oxidation] which results in increased abundance of Malondialdehyde], in Myocytes, Cardiac (PMID 34217758)
- Antigen-Antibody Complex inhibits the reaction [[[Oxygen deficiency co-treated with Glucose deficiency] results in increased lipid oxidation] which results in increased abundance of Malondialdehyde], in Myocytes, Cardiac, Cell Line (PMID 29702141)
- Antigen-Antibody Complex inhibits the reaction [[[Oxygen deficiency co-treated with Glucose deficiency] results in increased lipid oxidation] which results in increased abundance of Malondialdehyde], in Heart Ventricles, Myocardium (PMID 29702141)
- Apigenin inhibits the reaction [[[Arsenic Trioxide results in increased abundance of Arsenic] which results in increased lipid oxidation] which results in increased abundance of Malondialdehyde], in PC12 Cells (PMID 37730986)
- APLN protein modified form inhibits the reaction [[Fructose results in increased lipid oxidation] which results in increased abundance of Malondialdehyde], in Serum (PMID 30710622)
- APLN protein modified form inhibits the reaction [[Fructose results in increased lipid oxidation] which results in increased abundance of Malondialdehyde], in Intra-Abdominal Fat (PMID 30710622)
- [APP protein modified form results in increased lipid oxidation] which results in increased abundance of Malondialdehyde, in Hippocampus, Neurons, Cells, Cultured (PMID 26111763)
- [aroclor 1260 results in increased lipid oxidation] which results in increased abundance of Malondialdehyde, in Testis (PMID 27581792)
- [[Arsenic Trioxide results in increased abundance of Arsenic] which results in increased lipid oxidation] which results in increased abundance of Malondialdehyde, in PC12 Cells (PMID 37730986)
- [Arsenic Trioxide results in increased lipid oxidation] which results in increased abundance of Malondialdehyde, in Blood (PMID 26184899)
- [Arsenic Trioxide results in increased lipid oxidation] which results in increased abundance of Malondialdehyde, in Liver (PMID 26184899, 27713174, 38070468)
- [Arsenic Trioxide results in increased lipid oxidation] which results in increased abundance of Malondialdehyde, in Kidney (PMID 26184899, 37689273)
- [Arsenic Trioxide results in increased lipid oxidation] which results in increased abundance of Malondialdehyde, in Heart (PMID 26184899, 28494415)
- [Arsenic Trioxide results in increased lipid oxidation] which results in increased abundance of Malondialdehyde, in Brain (PMID 26184899)
- [artemisinin results in increased lipid oxidation] which results in increased abundance of Malondialdehyde, in Erythrocytes (PMID 24876631)
- [artemisinin results in increased lipid oxidation] which results in increased abundance of Malondialdehyde, in Uterus (PMID 24876631)
- Ascorbic Acid inhibits the reaction [[Sodium Fluoride results in increased lipid oxidation] which results in increased abundance of Malondialdehyde], in Liver (PMID 34089294)
- Asian ginseng inhibits the reaction [[Silicon Dioxide results in increased lipid oxidation] which results in increased abundance of Malondialdehyde], in Liver (PMID 33749107)
- Aspirin inhibits the reaction [[Carbon Tetrachloride results in increased lipid oxidation] which results in increased abundance of Malondialdehyde], in Liver (PMID 21360558)
- astaxanthine inhibits the reaction [[thiacloprid results in increased lipid oxidation] which results in increased abundance of Malondialdehyde], in Liver (PMID 34564187)
- astaxanthine inhibits the reaction [[thiacloprid results in increased lipid oxidation] which results in increased abundance of Malondialdehyde], in Spleen (PMID 34564187)
- astaxanthine inhibits the reaction [[thiacloprid results in increased lipid oxidation] which results in increased abundance of Malondialdehyde], in Thymus Gland (PMID 34564187)
- Atorvastatin inhibits the reaction [[[Cholesterol co-treated with Cholic Acid] results in increased lipid oxidation] which results in increased abundance of Malondialdehyde], in Liver (PMID 30273964)
- [Atrazine results in increased lipid oxidation] which results in increased abundance of Malondialdehyde, in Adrenal Cortex (PMID 27102619)
- Atropine inhibits the reaction [[Dichlorvos results in increased lipid oxidation] which results in increased abundance of Malondialdehyde], in Liver (PMID 39733793)
- [Azoxymethane results in increased lipid oxidation] which results in increased abundance of Malondialdehyde, in Colon (PMID 38078205)
- [BACH1 protein affects lipid oxidation] which affects the abundance of Malondialdehyde, in Myocytes, Cardiac, Cell Line, Transformed (PMID 38573338)
- BACH1 protein affects the reaction [[Doxorubicin results in increased lipid oxidation] which results in increased abundance of Malondialdehyde], in Myocytes, Cardiac, Cell Line, Transformed (PMID 38573338)
- [barium chloride results in increased lipid oxidation] which results in increased abundance of Malondialdehyde, in Liver (PMID 26732703)
- [Benzo(a)pyrene affects lipid oxidation] which results in decreased abundance of Malondialdehyde, in Testis (PMID 38278498)
- [Benzo(a)pyrene results in increased lipid oxidation] which results in increased abundance of Malondialdehyde, in Hippocampus (PMID 25242404)
- [Benzo(a)pyrene results in increased lipid oxidation] which results in increased abundance of Malondialdehyde, in Testis (PMID 31568845)
- Benzphetamine inhibits the reaction [[[Flavin Mononucleotide co-treated with Sodium Chloride co-treated with Edetic Acid co-treated with ammonium ferrous sulfate co-treated with NADP metabolite co-treated with Enzymes and Coenzymes] results in increased lipid oxidation] which results in increased abundance of Malondialdehyde] (PMID 106178)
- Berberine inhibits the reaction [[Bortezomib results in increased lipid oxidation] which results in increased abundance of Malondialdehyde], in Spinal Cord (PMID 35121005)
- Berberine inhibits the reaction [[Bortezomib results in increased lipid oxidation] which results in increased abundance of Malondialdehyde], in Sciatic Nerve (PMID 35121005)
- bergenin inhibits the reaction [[Cadmium results in increased lipid oxidation] which results in increased abundance of Malondialdehyde], in Kidney (PMID 37949422)
- Betaine inhibits the reaction [[amyloid beta-protein (1-42) results in increased lipid oxidation] which results in increased abundance of Malondialdehyde], in Brain, Synaptosomes (PMID 38108610)
- Betaine inhibits the reaction [[[Cesium-137 results in increased response to gamma radiation] which results in increased lipid oxidation] which results in increased abundance of Malondialdehyde], in Liver (PMID 30311401)
- beta-Naphthoflavone inhibits the reaction [[2-amino-1-methyl-6-phenylimidazo(4,5-b)pyridine results in increased lipid oxidation] which results in increased abundance of Malondialdehyde], in Plasma (PMID 10647909)
- betanin inhibits the reaction [[Doxorubicin results in increased lipid oxidation] which results in increased secretion of Malondialdehyde], in Myocytes, Cardiac, Cells, Cultured (PMID 34105389)
- Bezafibrate inhibits the reaction [[3-methylglutaric acid results in increased lipid oxidation] which results in increased abundance of Malondialdehyde], in Liver (PMID 32169667)
- [Bezafibrate results in decreased lipid oxidation] which results in decreased abundance of Malondialdehyde, in Liver (PMID 32169667)
- [bifenthrin results in increased lipid oxidation] which results in increased abundance of Malondialdehyde, in Microglia, Cells, Cultured (PMID 29793499)
- Bile Acids and Salts analog inhibits the reaction [[Oleic Acid results in increased lipid oxidation] which results in increased abundance of Malondialdehyde], in Liver, Hepatocytes, Cells, Cultured (PMID 32738331)
- [bisphenol A affects lipid oxidation] which results in increased abundance of Malondialdehyde, in Liver (PMID 33315269)
- bisphenol A diglycidyl ether inhibits the reaction [eicosapentaenoic acid ethyl ester inhibits the reaction [[Methotrexate results in increased lipid oxidation] which results in increased abundance of Malondialdehyde]], in Testis (PMID 37450014)
- bisphenol A diglycidyl ether inhibits the reaction [mangiferin inhibits the reaction [[Methotrexate results in increased lipid oxidation] which results in increased abundance of Malondialdehyde]], in Kidney (PMID 36249937)
- [bisphenol A results in increased lipid oxidation] which results in increased abundance of Malondialdehyde, in Testis (PMID 27539358)
- [bisphenol A results in increased lipid oxidation] which results in increased abundance of Malondialdehyde, in Serum (PMID 27539358, 32339907)
- [bisphenol A results in increased lipid oxidation] which results in increased abundance of Malondialdehyde, in Liver (PMID 27925325, 30057697)
- [bisphenol A results in increased lipid oxidation] which results in increased abundance of Malondialdehyde, in Plasma (PMID 32428650)
- [bisphenol A results in increased lipid oxidation] which results in increased abundance of Malondialdehyde, in Brain (PMID 35648353)
- [bisphenol A results in increased lipid oxidation] which results in increased abundance of Malondialdehyde, in Hippocampus (PMID 32963736, 37843661)
- [bisphenol A results in increased lipid oxidation] which results in increased abundance of Malondialdehyde, in Heart (PMID 38348715)
- [bisphenol A results in increased lipid oxidation] which results in increased abundance of Malondialdehyde, in Cerebral Cortex (PMID 37843661)
- [bisphenol F co-treated with bisphenol S co-treated with bisphenol B] promotes the reaction [[NG-Nitroarginine Methyl Ester results in increased lipid oxidation] which results in increased abundance of Malondialdehyde], in Corpus Striatum (PMID 39577800)
- [[bisphenol F co-treated with bisphenol S co-treated with bisphenol B] results in increased lipid oxidation] which results in increased abundance of Malondialdehyde, in Corpus Striatum (PMID 39577800)
- [[Blood Glucose deficiency co-treated with Oxygen deficiency] results in increased lipid oxidation] which results in increased abundance of Malondialdehyde, in Kidney (PMID 25322861)
- boric acid inhibits the reaction [[Acrylamide results in increased lipid oxidation] which results in increased abundance of Malondialdehyde], in Blood (PMID 29913234)
- boric acid inhibits the reaction [[Acrylamide results in increased lipid oxidation] which results in increased abundance of Malondialdehyde], in Kidney (PMID 29913234)
- boric acid inhibits the reaction [[Acrylamide results in increased lipid oxidation] which results in increased abundance of Malondialdehyde], in Liver (PMID 29913234)
- boric acid inhibits the reaction [[Acrylamide results in increased lipid oxidation] which results in increased abundance of Malondialdehyde], in Brain (PMID 29913234)
- boric acid inhibits the reaction [[Acrylamide results in increased lipid oxidation] which results in increased abundance of Malondialdehyde], in Lung (PMID 29913234)
- boric acid inhibits the reaction [[Acrylamide results in increased lipid oxidation] which results in increased abundance of Malondialdehyde], in Testis (PMID 29913234)
- boric acid inhibits the reaction [[amyloid beta-protein (1-42) results in increased lipid oxidation] which results in increased abundance of Malondialdehyde], in Brain, Synaptosomes (PMID 38108610)
- boric acid inhibits the reaction [[Arsenic Trioxide results in increased lipid oxidation] which results in increased abundance of Malondialdehyde], in Blood (PMID 26184899)
- boric acid inhibits the reaction [[Arsenic Trioxide results in increased lipid oxidation] which results in increased abundance of Malondialdehyde], in Liver (PMID 26184899)
- boric acid inhibits the reaction [[Arsenic Trioxide results in increased lipid oxidation] which results in increased abundance of Malondialdehyde], in Kidney (PMID 26184899)
- boric acid inhibits the reaction [[Arsenic Trioxide results in increased lipid oxidation] which results in increased abundance of Malondialdehyde], in Heart (PMID 26184899)
- boric acid inhibits the reaction [[Arsenic Trioxide results in increased lipid oxidation] which results in increased abundance of Malondialdehyde], in Brain (PMID 26184899)
- [Bortezomib results in increased lipid oxidation] which results in increased abundance of Malondialdehyde, in Spinal Cord (PMID 35121005)
- [Bortezomib results in increased lipid oxidation] which results in increased abundance of Malondialdehyde, in Sciatic Nerve (PMID 35121005)
- breviscapine inhibits the reaction [[[Oxygen deficiency co-treated with Blood Glucose deficiency] results in increased lipid oxidation] which results in increased abundance of Malondialdehyde], in Liver (PMID 27363631)
- [bromuconazole results in increased lipid oxidation] which results in increased abundance of Malondialdehyde, in Liver (PMID 28532222)
- Buspirone inhibits the reaction [[Methotrexate results in increased lipid oxidation] which results in increased abundance of Malondialdehyde], in Hippocampus (PMID 37341015)
- Butylated Hydroxyanisole inhibits the reaction [[Benzo(a)pyrene results in increased lipid oxidation] which results in increased abundance of Malondialdehyde], in Hippocampus (PMID 25242404)
- butylparaben inhibits the reaction [[Triclosan results in increased lipid oxidation] which results in increased abundance of Malondialdehyde], in Testis (PMID 29350491)
- [butylparaben results in increased lipid oxidation] which results in increased abundance of Malondialdehyde, in Testis (PMID 29350491)
- [cadmium acetate results in increased lipid oxidation] which results in increased abundance of Malondialdehyde, in Leg, Bone and Bones (PMID 34897960)
- [Cadmium affects lipid oxidation] which results in increased abundance of Malondialdehyde, in Kidney (PMID 37342552)
- Cadmium Chloride inhibits the reaction [[[Flavin Mononucleotide co-treated with Sodium Chloride co-treated with Edetic Acid co-treated with ammonium ferrous sulfate co-treated with NADP metabolite co-treated with Enzymes and Coenzymes] results in increased lipid oxidation] which results in increased abundance of Malondialdehyde] (PMID 106178)
- [[Cadmium Chloride results in increased abundance of Cadmium] which affects lipid oxidation] which results in increased abundance of Malondialdehyde, in Heart (PMID 36356678)
- [[Cadmium Chloride results in increased abundance of Cadmium] which affects lipid oxidation] which results in increased abundance of Malondialdehyde, in Testis (PMID 36356678)
- [[Cadmium Chloride results in increased abundance of Cadmium] which affects lipid oxidation] which results in increased abundance of Malondialdehyde, in Liver (PMID 36718047)
- [[Cadmium Chloride results in increased abundance of Cadmium] which results in increased lipid oxidation] which results in increased abundance of Malondialdehyde, in Basal Nucleus of Meynert (PMID 36868496)
- [[Cadmium Chloride results in increased abundance of Cadmium] which results in increased lipid oxidation] which results in increased abundance of Malondialdehyde, in Serum (PMID 26935153)
- [[Cadmium Chloride results in increased abundance of Cadmium] which results in increased lipid oxidation] which results in increased abundance of Malondialdehyde, in Kidney (PMID 30696534)
- [Cadmium Chloride results in increased lipid oxidation] which results in increased abundance of Malondialdehyde, in Kidney (PMID 29286200)
- [Cadmium Chloride results in increased lipid oxidation] which results in increased abundance of Malondialdehyde, in Aorta (PMID 32738273)
- [Cadmium Chloride results in increased lipid oxidation] which results in increased abundance of Malondialdehyde, in Mesenteric Arteries (PMID 32738273)
- [Cadmium Chloride results in increased lipid oxidation] which results in increased abundance of Malondialdehyde, in Kidney Cortex (PMID 35122928)
- [Cadmium Chloride results in increased lipid oxidation] which results in increased abundance of Malondialdehyde, in Serum (PMID 35122928)
- [Cadmium Chloride results in increased lipid oxidation] which results in increased abundance of Malondialdehyde, in Urine (PMID 35122928)
- [Cadmium Chloride results in increased lipid oxidation] which results in increased abundance of Malondialdehyde, in Hippocampus (PMID 34405727)
- [Cadmium Chloride results in increased lipid oxidation] which results in increased abundance of Malondialdehyde, in Brain (PMID 30973085)
- [Cadmium results in increased lipid oxidation] which results in increased abundance of Malondialdehyde, in Kidney (PMID 36052148, 37949422, 38255838)
- [Cadmium results in increased lipid oxidation] which results in increased abundance of Malondialdehyde, in Erythrocytes (PMID 19778222)
- [Cadmium results in increased lipid oxidation] which results in increased abundance of Malondialdehyde, in Kidney, Cell Line, Transformed (PMID 39025289)
- [Cadmium results in increased lipid oxidation] which results in increased abundance of Malondialdehyde, in Liver (PMID 29408764, 34711021, 35714484)
- [Cadmium results in increased lipid oxidation] which results in increased abundance of Malondialdehyde, in Heart Ventricles (PMID 34237468)
- [Cadmium results in increased lipid oxidation] which results in increased abundance of Malondialdehyde, in Testis (PMID 33372294)
- [Cadmium results in increased lipid oxidation] which results in increased abundance of Malondialdehyde, in Brain (PMID 35316447)
